Ortholog: NAD(P)H-quinone oxidoreductase subunit S, chloroplastic
KEGG ortholog K00345
Symbol: ndhS
EC: 7.1.1.-

## Functional classification
* KEGG Orthology (KO) > Not Included in Pathway or Brite > Unclassified: metabolism > Enzymes with EC numbers

## Genes in model organisms
* Arabidopsis thaliana (thale cress): NdhS
* Oryza sativa japonica (Japanese rice): 4342649
* Synechocystis sp. PCC 6803: ssl0352

## References
* Yamamoto H et al. An Src homology 3 domain-like fold protein forms a ferredoxin binding site for the chloroplast NADH dehydrogenase-like complex in Arabidopsis. Plant Cell 23:1480-93 (2011) doi:10.1105/tpc.110.080291
* Yamamoto H and Shikanai T. In planta mutagenesis of Src homology 3 domain-like fold of NdhS, a ferredoxin-binding subunit of the chloroplast NADH dehydrogenase-like complex in  Arabidopsis: a conserved Arg-193 plays a critical role in ferredoxin binding. J Biol Chem 288:36328-37 (2013) doi:10.1074/jbc.M113.511584
* Battchikova N et al. Identification of novel Ssl0352 protein (NdhS), essential for efficient operation of cyclic electron transport around photosystem I, in NADPH:plastoquinone oxidoreductase (NDH-1) complexes of Synechocystis sp. PCC 6803. J Biol Chem 286:36992-7001 (2011) doi:10.1074/jbc.M111.263780
